Organism: Homo sapiens
Source: UniProt family, family

Members (19):
- SLC6A1, SLC6A11, SLC6A12, SLC6A13, SLC6A14, SLC6A15, SLC6A16, SLC6A17, SLC6A18, SLC6A19, SLC6A2, SLC6A20, SLC6A3, SLC6A4, SLC6A5, SLC6A6, SLC6A7, SLC6A8, SLC6A9

Category: Sodium:neurotransmitter symporter (SNF) (TC 2.A.22)